Possible Homo sapiens genes, matched automatically to the figure's text: TLR4, HMGB1, GC, CRH, BAX, MTOR

Caption: Schematic diagram of the impact of hypoxic-ischemic encephalopathy on neonatal immunity. HIE may precipitate neuroinflammation through the activation of HMGB1/TLR4/NF-κB signaling pathway in hypothalamic microglia, which subsequently activates the HPA axis to induce apoptosis and autophagy, thereby affecting thymic development in neonatal rat and culminating in systemic immunosuppression
Paper: The mechanisms by which hypothalamic neuroinflammation induced by neonatal cerebral ischemia–hypoxia leads to decreased thymic function via the HPA axis. Gai-Gai Liu, et al. Cell Biosci. 2026;16(NA). PMC13036901, F7
Pathway figure: Impact of hypoxic-ischemic encephalopathy on neonatal immunity
